Organism: Pseudomonas aeruginosa PAO1
Source: PAMDB

## Reactions of these enzymes among the pathway's metabolites
1. Glucosamine-1P + Acetyl-CoA => N-Acetyl-glucosamine 1-phosphate + Coenzyme A + Hydrogen ion; enzyme: Bifunctional protein glmU (glmU)

## Proteins
Beta-hexosaminidase (nagZ, PA3005); Bifunctional protein glmU (glmU, PA5552); Phosphoglucosamine mutase (glmM, PA4749); UDP-N-acetylglucosamine 1-carboxyvinyltransferase (murA, PA4450)

## Metabolites
D-Lactic acid; Adenosine diphosphate; N-Acetyl-glucosamine 1-phosphate; Coenzyme A; Phosphate; NADH; N-Acetyl-D-glucosamine; Water; NADP; NADPH; Pyrophosphate; Phosphoenolpyruvic acid; Uridine triphosphate; Chitobiose; Uridine diphosphate-N-acetylglucosamine; Ammonium; Acetic acid; Hydrogen Ion; Adenosine triphosphate; L-Glutamine; NAD; UDP-N-acetyl-D-mannosamine; N-Acetyl-D-Glucosamine 6-Phosphate; Glucosamine-1P; Acetyl-CoA; L-Glutamic acid; Glucosamine 6-phosphate

Pathway: Amino sugar and nucleotide sugar metabolism I